Caption: The optimized structures of nicotinic acid-boric acid, IMs, and product for pathway (a, b) by B3lyp/6-311G (d, p) singlet in the gas phase
Paper: An improved solvent-free synthesis of flunixin and 2-(arylamino) nicotinic acid derivatives using boric acid as catalyst. Mahsa Yarhosseini, et al. Chem Cent J. 2017;11:124. PMC5711764, F4
Pathway figure: The optimized structures of nicotinic acid-boric acid, IMs, and product for pathway (a, b) by B3lyp/6-311G (d, p) singlet in the gas phase
